Pathway figure: Alloantigen presentation via the direct, semi-direct and indirect pathways following organ transplantation, and (B) the relative intensity of each antigen-presentation pathway during the post-transplantation (post-Tx) period
Paper: Relevance of regulatory T cell promotion of donor-specific tolerance in solid organ transplantation. Pervinder Sagoo, et al. Front Immunol. 2012;3:184. PMC3395995, F1
Automatic matches of the figure's words to Homo sapiens gene names (unchecked): CD4, APC, REL
Automatic matches of the figure's words to Mus musculus gene names (unchecked): Cd4, Apc, Rel

Caption: (A) Alloantigen presentation via the direct, semi-direct and indirect pathways following organ transplantation, and (B) the relative intensity of each antigen-presentation pathway during the post-transplantation (post-Tx) period.
